A KEGG ortholog group

Reactions catalysed
* (S)-2,3-Epoxysqualene <=> Cycloartenol (R03200)

Pathways
* Steroid biosynthesis (map00100)
* Metabolic pathways (map01100)
* Biosynthesis of secondary metabolites (map01110)

Modules
* Phytosterol biosynthesis, squalene 2,3-epoxide => campesterol/sitosterol (M00917)

Functional classification
* Enzymes > 5. Isomerases > 5.4  Intramolecular transferases > 5.4.99  Transferring other groups > 5.4.99.8  this ortholog

The ortholog described above: cycloartenol synthase
KEGG ortholog K01853
Symbol: CAS1
EC: 5.4.99.8

Genes in model organisms
* Arabidopsis thaliana (thale cress): CAS1
* Oryza sativa japonica (Japanese rice): 4328254, 4328256

Cross-references
* GO: 0016871

References
* Babiychuk E et al. Allelic mutant series reveal distinct functions for Arabidopsis cycloartenol synthase 1 in cell viability and plastid biogenesis. Proc Natl Acad Sci U S A 105:3163-8 (2008) doi:10.1073/pnas.0712190105
